Organism: Homo sapiens

Regulation collected from pathway and interaction resources:
- Signalling regulators without a cited paper, each activates [this gene product]: SGK1 [Wang]
- TRIM28 (Transcription intermediary factor 1-beta) regulates transcription of [this gene product] [PAZAR; PMID 17542650]

Intercellular roles and location: intracellular, plasma membrane, transmembrane

Target: BSND
Identifier: Q8WZ55
Protein name: Barttin